# UCK1
Organism: Homo sapiens
Identifier: Q9HA47
Protein name: Uridine-cytidine kinase 1

Regulation collected from pathway and interaction resources:
- KLHL2 (Kelch-like protein 2) inhibits UCK1 [HINT, SIGNOR; PMID 31938050, 33961781]
- ATM (Serine-protein kinase ATM) inhibits UCK1 [REACH, SIGNOR, Sparser; PMID 31938050]
- USP28 (Ubiquitin carboxyl-terminal hydrolase 28) activates UCK1 [SIGNOR; PMID 31938050]
- Deubiquitination at Lys81 by USP28 [SIGNOR; PMID 31938050]
- Ubiquitination at Lys81 by KLHL2 [SIGNOR; PMID 31938050]
- Binding partners, no direction known: UCK1 [HINT, HPRD, Lit-BM-17; PMID 26871637, 16169070, 21988832]

Intercellular roles and location: intracellular